Reaction: octanoyl-CoA + 2 malonyl-CoA = Octanoyl triketide pyrone + 2 CO2 + 3 CoA
Not balanced or not checked.
Compounds:
- octanoyl-CoA (MNXM1093479; chebi:57386), C29H46N7O17P3S, charge -4, SMILES CCCCCCCC(=O)SCCNC(=O)CCNC(=O)[C@H](O)C(C)(C)COP(=O)([O-])OP(=O)([O-])OC[C@H]1O[C@@H](N2C=NC3=C2N=CN=C3N)[C@H](O)[C@@H]1OP(=O)([O-])[O-]
- malonyl-CoA (MNXM1106093; chebi:57384), C24H33N7O19P3S, charge -5, SMILES CC(C)(COP(=O)([O-])OP(=O)([O-])OC[C@H]1O[C@@H](N2C=NC3=C2N=CN=C3N)[C@H](O)[C@@H]1OP(=O)([O-])[O-])[C@@H](O)C(=O)NCCC(=O)NCCSC(=O)CC(=O)[O-]
- Octanoyl triketide pyrone (MNXM1137370; sabiorkM:31806)
- CO2 (MNXM13; chebi:16526), CO2, charge 0, SMILES O=C=O
- CoA (MNXM727276; chebi:57287), C21H32N7O16P3S, charge -4, SMILES CC(C)(COP(=O)([O-])OP(=O)([O-])OC[C@H]1O[C@@H](N2C=NC3=C2N=CN=C3N)[C@H](O)[C@@H]1OP(=O)([O-])[O-])[C@@H](O)C(=O)NCCC(=O)NCCS

The same reaction in each source database:
- SABIO-RK: 2 Malonyl-CoA + Octanoyl-CoA = 3 Coenzyme A + 2 CO2 + Octanoyl triketide pyrone

Names: 3,5,7-trioxododecanoyl-CoA synthase
EC numbers: 2.3.1.206 (3,5,7-trioxododecanoyl-CoA synthase)
Source identifiers: SABIO-RK 15650
MetaNetX MNXR195055
